# D-xylose-proton symporter (xylE, Z5629, UniProt P0AGF5); also called D-xylose transporter

Organism: Escherichia coli K-12 MG1655
Location: Cell inner membrane; Multi-pass membrane protein
General function: Involved in transmembrane transporter activity
Specific function: Uptake of D-xylose across the boundary membrane with the concomitant transport of protons into the cell (symport system)

## Gene Ontology
Component: cell part; integral to membrane; intrinsic to membrane; membrane; membrane part
Function: substrate-specific transmembrane transporter activity; transmembrane transporter activity; transporter activity
Process: establishment of localization; transmembrane transport; transport

## References
PMID 11258796, PMID 11206551